Possible Homo sapiens genes, matched automatically to the figure's text: EGF, AR, BTC, JUN, SHE, GRB2, MTOR, BAD, NRG4

Caption: ErbB signaling pathway was predicted to be relevant to endometriosis. It is a key pathway that is involved in different essential endometriosis related cellular processes such as proliferation, differentiation, cell motility, migration, adhesion and survival (http://www.genome.jp/kegg-bin/show_pathway?hsa04012).
Paper: MicroRNA expression analysis in endometriotic serum treated mesenchymal stem cells. Mazen Abdel-Rasheed, et al. EXCLI J. 2017;16:852-867. PMC5547388, F5
Pathway figure: MicroRNA expression analysis in endometriotic serum treated mesenchymal stem cells
